MNXR161795: Phospholipid: diacylglycerol acyltransferase (18:1(9Z)/20:5(5Z,8Z,11Z,14Z,17Z)/20:5(5Z,8Z,11Z,14Z,17Z))

Reaction: 1,2-Diacyl-sn-glycerol(18:1(9Z)/20:5(5Z,8Z,11Z,14Z,17Z)) + Phosphatidylcholine(18:2(9Z,12Z)/20:5(5Z,8Z,11Z,14Z,17Z)) = 1-18:2(9Z,12Z)-2-lysophosphatidylcholine + Triacylglycerol (18:1(9Z)/20:5(5Z,8Z,11Z,14Z,17Z)/20:5(5Z,8Z,11Z,14Z,17Z))
Not balanced or not checked.
Compounds:
- 1,2-Diacyl-sn-glycerol(18:1(9Z)/20:5(5Z,8Z,11Z,14Z,17Z)) (MNXM1091549; biggM:12dgr1819Z205n3)
- Phosphatidylcholine(18:2(9Z,12Z)/20:5(5Z,8Z,11Z,14Z,17Z)) (MNXM1093789; biggM:pc182n6205n3)
- 1-18:2(9Z,12Z)-2-lysophosphatidylcholine (MNXM1091653; biggM:1agpc182)
- Triacylglycerol (18:1(9Z)/20:5(5Z,8Z,11Z,14Z,17Z)/20:5(5Z,8Z,11Z,14Z,17Z)) (MNXM1094218; biggM:tag1819Z205n3205n3)

The same reaction in each source database:
- BiGG PLDAGAT_OLE_EPA_EPA_PC_8_c (Phospholipid: diacylglycerol acyltransferase (18:1(9Z)/20:5(5Z,8Z,11Z,14Z,17Z)/20:5(5Z,8Z,11Z,14Z,17Z))): 1-18:2(9Z,12Z)-2-lysophosphatidylcholine + Triacylglycerol (18:1(9Z)/20:5(5Z,8Z,11Z,14Z,17Z)/20:5(5Z,8Z,11Z,14Z,17Z)) = 1,2-Diacyl-sn-glycerol(18:1(9Z)/20:5(5Z,8Z,11Z,14Z,17Z)) + Phosphatidylcholine(18:2(9Z,12Z)/20:5(5Z,8Z,11Z,14Z,17Z))
